Organism: Streptococcus pyogenes serotype M3 (strain SSI-1)

Sub-pathway: 2-amino-4-hydroxy-6-hydroxymethyl-7,8-dihydropteridine diphosphate from 7,8-dihydroneopterin triphosphate
Step 3 of 4: Dihydroneopterin aldolase, gene folB (SPs0961), UniProt P0DB13, EC 4.1.2.25
  7,8-dihydroneopterin = 6-hydroxymethyl-7,8-dihydropterin + glycolaldehyde [RHEA:10540]
  Function: Catalyzes the conversion of 7,8-dihydroneopterin to 6-hydroxymethyl-7,8-dihydropterin.
Step 4 of 4: 2-amino-4-hydroxy-6-hydroxymethyldihydropteridine pyrophosphokinase, gene folK (SPs0962), UniProt P0DB11, EC 2.7.6.3
  6-hydroxymethyl-7,8-dihydropterin + ATP = (7,8-dihydropterin-6-yl)methyl diphosphate + AMP + H(+) [RHEA:11412]
  Evidence for the pathway: by similarity

Sub-pathway: 7,8-dihydrofolate from 2-amino-4-hydroxy-6-hydroxymethyl-7,8-dihydropteridine diphosphate and 4-aminobenzoate
Step 1 of 2: Dihydropteroate synthase, gene folP (SPs0960), UniProt P0DB09, EC 2.5.1.15
  (7,8-dihydropterin-6-yl)methyl diphosphate + 4-aminobenzoate = 7,8-dihydropteroate + diphosphate [RHEA:19949]
  Cofactors: Mg(2+)

Pathway: tetrahydrofolate biosynthesis (cofactor biosynthesis) in Streptococcus pyogenes serotype M3 (strain SSI-1).
